A drug

## Properties
  Formula: C9H16O4
  Exact mass: 188.1049
  Mol weight: 188.22

## Efficacy
  Anti-acne, Thioredoxin reductase inhibitor

## Targets
  thioredoxin reductase

## Pathways of the targets
  Pyrimidine metabolism (ko00240)

The drug described above: Azelaic acid (USAN/INN)
KEGG drug D03034
Also called: Azelex (TN); Finacea (TN)

## Classification
  Anatomical Therapeutic Chemical (ATC) classification > D DERMATOLOGICALS > D10 ANTI-ACNE PREPARATIONS > D10A ANTI-ACNE PREPARATIONS FOR TOPICAL USE > D10AX Other anti-acne preparations for topical use > D10AX03 Azelaic acid
  USP drug classification > Dermatological Agents > Acne and Rosacea Agents > Acne and Rosacea Agents, Other > Azelaic Acid

## Comment
  Same as: C08261
  ATC code: D10AX03
  Product: D03034<US>

## Cross-references
  CAS: 123-99-9
  PubChem: 17397189
  ChEBI: 48131
  PDB-CCD: AZ1[PDBj]
  LigandBox: D03034
  J-GLOBAL: J10.058G
